beta-D-Man-4,6-pyruvate (cpd23675) in ModelSEED biochemistry

formula C9H13O8, charge -1, mass 250.0; SMILES CC1(C(=O)[O-])OC[C@H]2O[C@@H](O)[C@@H](O)[C@@H](O)[C@@H]2O1; InChIKey QVVFNJUJKXWFAU-NIUNHYIHSA-M

Synonyms: 4,6-pyruvoyl-beta-D-mannose; D-Man46Pyr

MetaCyc CPD-12983

Formed in:
- Xanthan <=> CPD-12982 + beta-D-Man-4,6-pyruvate (rxn18940, EC 4.2.2.12)
- Xanthan <=> beta-D-Man-4,6-pyruvate + CPD-12985 (rxn45463, EC 4.2.2.12)